Algeldrate (USAN/INN)
KEGG drug D02807
Also called: Derma gran (TN)

Properties
Formula: AlH3O3. xH2O

Efficacy
Antacid, Protectant (topical)

Class
Gastrointestinal agent
DG01975  Agents for peptic ulcer
DG01954  Antacid
DG01680  Aluminum compounds antacid

Classification
Anatomical Therapeutic Chemical (ATC) classification > A ALIMENTARY TRACT AND METABOLISM > A02 DRUGS FOR ACID RELATED DISORDERS > A02A ANTACIDS > A02AB Aluminium compounds > A02AB02 Algeldrate
Drug groups > Gastrointestinal agent > DG01975  Agents for peptic ulcer > DG01954  Antacid > DG01680  Aluminum compounds antacid

Comment
ATC code: A02AB02

Cross-references
CAS: 1330-44-5
PubChem: 17396965
